Organism: Homo sapiens
Category: Metabolite Pathway / Metabolic

## Summary
Phosphatidylethanolamines (PE) are a class of phospholipids that incorporate a phosphoric acid headgroup into a diacylglycerol backbone. They are the second most abundant phospholipid in eukaryotic cell membranes, and contrary to phosphatidylcholine, it is concentrated with phosphatidylserine in the cell membrane's inner leaflet. In Homo sapiens, there exist two phosphatidylethanolamine biosynthesis pathways. In the visualization, all enzymes that are dark green in colour are membrane-localized. The first pathway synthesizes phosphatidylethanolamine from ethanolamine via the Kennedy pathway. First, the cytosol-localized enzyme choline/ethanolamine kinase catalyzes the conversion of choline into phosphocholine. Second, choline-phosphate cytidylyltransferase, localized to the endoplasmic reticulum membrane, catalyzes the conversion of phosphocholine to CDP-choline. Last, choline/ethanolaminephosphotransferase catalyzes phosphatidylcholine biosynthesis from CDP-choline. It requires either magnesium or manganese ions as cofactors. Phosphatidylethanolamine is also synthesized from phosphatidylserine at the mitochondrial inner membrane by phosphatidylserine decarboxylase. Phosphatidylserine, itself, is synthesized using a base-exchange reaction with phosphatidylcholine. This reaction is catalyzed by phosphatidylserine synthase which is located in the endoplasmic reticulum membrane.

## Proteins
Phosphatidylserine synthase 1 (PTDSS1, P48651); Phosphatidylserine decarboxylase proenzyme (PISD, Q9UG56); Ethanolamine-phosphate cytidylyltransferase (PCYT2, Q99447); Choline/ethanolaminephosphotransferase 1 (CEPT1, Q9Y6K0); Choline kinase alpha (CHKA, P35790)

## Metabolites
Adenosine diphosphate; Adenosine triphosphate; CDP-Ethanolamine; Carbon dioxide; Choline; Cytidine monophosphate; Cytidine triphosphate; DG(11D3/11M5/0:0); Ethanolamine; Hydrogen Ion; L-Serine; O-Phosphoethanolamine; PC(11D3/11M5); PE(11D3/11M5); PS(11D3/11M5); Pyrophosphate

## Steps
1. Ethanolamine + Adenosine triphosphate => Adenosine diphosphate + Hydrogen Ion + O-Phosphoethanolamine; catalysed by Choline kinase alpha (CHKA); EC 2.7.1.82
2. Cytidine triphosphate + O-Phosphoethanolamine => CDP-Ethanolamine + Pyrophosphate; catalysed by Ethanolamine-phosphate cytidylyltransferase (PCYT2); EC 2.7.7.14
3. CDP-Ethanolamine + DG(11D3/11M5/0:0) => Cytidine monophosphate + PE(11D3/11M5); catalysed by Choline/ethanolaminephosphotransferase 1 (CEPT1)
4. PC(11D3/11M5) + L-Serine => PS(11D3/11M5) + Choline; catalysed by Phosphatidylserine synthase 1 (PTDSS1); EC 2.7.8.-
5. PS(11D3/11M5) => PE(11D3/11M5) + Carbon dioxide; catalysed by Phosphatidylserine decarboxylase proenzyme (PISD)

## Linked pathways
Phosphatidylcholine Biosynthesis via PC(11D3/11M5)

## References
PMID 22791820, PMID 10893425, PMID 19915674, PMID 1618328, PMID 16554811, PMID 15489334, PMID 9083101, PMID 14702039

Pathway: Phosphatidylethanolamine Biosynthesis PE(11D3/11M5) (SMP0030328, PW031210)